Automatic matches of the figure's words to Homo sapiens gene names (unchecked): ADO, EGFR, UMPS

Caption: Different mechanisms are triggered when stimulated by the different nucleotides in the CeCa TME. P2X7R, when activated, promotes an increase in intracellular ATP production and, via PI3K-AKT, through the signaling dependent on HIF1α, triggers mitogenic and angiogenic pathways, stimulating tumor progression. P2Y-type receptors are coupled to protein G and activate the PLC pathway. When the P2Y2R is activated, it leads to an increase in cell proliferation, while the P2Y6R, through the MAPK/EK1,2 pathway, also participates in processes that promote cellular proliferation. On the other hand, P2Y1R mediates the mitogenic signals of endogenously released nucleotides through transactivating the epidermal growth factor receptor (EGFR) pathway—which is related to cell differentiation and proliferation and, ultimately, also promotes tumor progression. Adenosine, present in high amounts in the TME, leads to the activation of A2a receptor in T lymphocyte cells, which promotes the decrease of proliferation, activation, and effector function of these cells
Paper: Purinergic signaling and tumor microenvironment in cervical Cancer. Marta Schmidt Pfaffenzeller, et al. Purinergic Signal. 2020 Mar;16(1):123-135. PMC7166227, Fig. 3
Pathway figure: Different mechanisms are triggered when stimulated by the different nucleotides in the CeCa TME
